Metabolic pathway involved in acidogenesis process in anaerobic digestion
Factors influencing volatile fatty acids production from food wastes via anaerobic digestion. Lukitawesa, et al. Bioengineered. 2020;11(1):39-52. PMC7571609, F6

The metabolic pathway involved in acidogenesis process in anaerobic digestion. Adapted and modified from Feng et al. [].
